Organism: Homo sapiens

Complexes listed under this subunit:
- [this subunit] x6 [PDB; PDB:2je0, PDB:2je1, PDB:4xos]
- ProTalpha C7 complex: PTMA, [this subunit], ANP32B [CORUM; PMID 29106904]

Subunit: ANP32A